Organism: Bacillales
Source: RegPrecise 3
Regulator type: Transcription factor
Genomes: Bacillus clausii KSM-K16 (6 genes); Oceanobacillus iheyensis HTE831 (4 genes); Bacillus halodurans C-125 (4 genes); Paenibacillus sp. JDR-2 (5 genes)
Most common sites: CTGTATCAAGCATATAGTACAC, ATGTATGAATCACTTAATACAT, GTGTATTAAGCATATAATACAT, GTGTATTATGTGGTTAATACAC, CTGTATGAACCATATAATACAC, CTGTATTAAAGGATTAATACGC

Regulated gene orthologs, most conserved first:
- yhcF2 (Transcriptional regulator, GntR family): 4 of 4 genomes (ABC3132, OB0513, BH2647, Pjdr2_1895)
- BH2649 (ABC-type multidrug transport system, permease component): 3 of 4 genomes (ABC3130, OB0515, BH2649)
- BH2648 (ABC-type multidrug transport system, ATPase component): 3 of 4 genomes (ABC3133, OB0514, BH2648)
- BH2650 (hypothetical protein): 3 of 4 genomes (ABC3135, OB0516, BH2650)

Regulog: YhcF2 - Bacillales
Biological process: Multidrug resistance; Multidrug efflux
Regulator family: GntR/Others
